OptFlux repository model iBif452: Raffinose/Stachyose /Exchange
Organism: an organism that the file does not name
2 reactions.

Boundary reactions, extraorganism, closed by default: Raffinose_C18H32O16; Stachyose_C24H42O21.